Impact of the WalKR two-component system (TCS) on S
The WalKR System Controls Major Staphylococcal Virulence Genes and Is Involved in Triggering the Host Inflammatory Response. Aurélia Delauné, et al. Infect Immun. 2012 Oct;80(10):3438-3453. PMC3457574, F10

Impact of the WalKR two-component system (TCS) on S. aureus virulence. The WalKR TCS is activated through phosphorylation of the WalR response regulator by the WalK histidine kinase, leading to increased expression of several genes involved in cell wall (CW) degradation and turnover. Higher release rates of CW degradation products after infection can then trigger the host innate immune response through activation of the NF-κB pathway, resulting in more efficient bacterial clearance and decreased virulence. Increased WalKR activity also leads to stimulation of the SaeSR TCS (dotted arrow) and higher expression of virulence genes involved in host-pathogen interactions and innate immune system evasion. Fine-tuning of WalKR activity must therefore play an important role in the switch between S. aureus commensal and pathogenic lifestyles.
